A pathway in Homo sapiens.

How the pathway is wired:
- Acetaminophen leads to (1,4-benzoquinone, NAPQI)
- Acetaminophen leads to FAAH
- Acetaminophen inhibits PTGS1
- Acetaminophen inhibits PTGS2 (dashed line)
- FAAH leads to AM404
- AM404 stimulates (TRPV1, CACNA1H)
- AM404 inhibits Endocannabinoid reuptake
- AM404 stimulates CB1
- (TRPV1, CACNA1H) leads to Analgesia
- PTGS1 leads to Antipyresis
- PTGS2 leads to Antipyresis
- PTGS2 leads to Endocannabinoid degradation
- Endocannabinoid degradation leads to Endocannabinoid concentration (anandimade and 2-AG)
- Endocannabinoid concentration (anandimade and 2-AG) leads to CB1
- 1,4-benzoquinone leads to KCNQ2
- 1,4-benzoquinone leads to KCNQ3
- 1,4-benzoquinone leads to TRPA1
- KCNQ2 leads to Hyperpolarization
- Hyperpolarization inhibits Blood pressure (dashed line)
- Hyperpolarization leads to Anticonvulsant effect (dashed line)
- Hyperpolarization leads to Analgesia
- KCNQ3 leads to Hyperpolarization
- TRPA1 leads to Analgesia
- TRPA1 leads to Antipyresis

Members (9): HTR1A, PTGS1, PTGS2, FAAH, TRPV1, CACNA1H, TRPA1, KCNQ2, KCNQ3

Compounds: GABA (ChEBI 16865), Acetaminophen (ChEBI 46195), AM404 (Wikidata Q4652517), CB1 (ChEBI 73416), 1,4-benzoquinone (ChEBI 16509), NAPQI (ChEBI 29132)

Pathway name: Acetaminophen in analgesia and antipyresis
Homo sapiens pathway, WikiPathways WP5444
Classified as: neuron; GABAergic neuron; serotonergic neuron; paracetamol drug pathway; drug pathway; paracetamol response pathway

Plausible mechanisms of action for the pain-relieving and fever-reducing effects of acetaminophen, also known as paracetemol, Tylenol, or panadol.  This is based on Figure 2 of https://doi.org/10.1111/1440-1681.13392.

Diagram labels: Legend; Increase; Decrease; Liver; Rostral ventromedial medulla (RVM); Periaqueductal gray (PAG); Spinal cord; Descending serotonergic fibers; GABAergic neuron; Serotonergic neuron; Central nervous system (CNS); Peripheral nervous system (PNS)
Notes on components:
- HTR1A: "HT-5" per main source; specified as "5-HT1A" (officially HTR1A) in PMID 15777873 cited in main source.
- PTGS1: "COX1" per source
- 1,4-benzoquinone: "p-BQ, benzoquinone" per source (DOI: 10.1111/1440-1681.13392)
- PTGS2: "COX2" per source
- CACNA1H: "T-type cav 3.2" per source (DOI: 10.1111/1440-1681.13392)
- KCNQ2: "Kv7.2" per source (DOI: 10.1111/1440-1681.13392)
- KCNQ3: "Kv7.3" per source (DOI: 10.1111/1440-1681.13392)
- NAPQI: "p-BQ, benzoquinone" per source (DOI: 10.1111/1440-1681.13392)
Literature for components:
- HTR1A: PMID 15777873
References:
- Bonnefont J et al. (2005) Spinal 5-HT1A receptors differentially influence nociceptive processing according to the nature of the noxious stimulus in rats: effect of WAY-100635 on the antinociceptive activities of paracetamol, venlafaxine and 5-HT. Pain. PMID 15777873
- Przybyla GW et al. (2021) Paracetamol - An old drug with new mechanisms of action. .